Pathway figure: Intrinsic pathway of E
Paper: Recent advancement of glucosamine and N-acetyl glucosamine production using microorganisms: A review. Anica Tasnim Protity, et al. J Ind Microbiol Biotechnol. 2025;52(NA). PMC12168751, F5

Caption: Intrinsic pathway of E. coli for GlcNAc production for cell wall synthesis (https://BioRender.com/u40k928)
